# CTBP1
Type: protein
Organism: Homo sapiens
Identifier: Q13363
Protein name: C-terminal-binding protein 1

Curated causal relations that act on it:
SNAI1 (Zinc finger protein SNAI1) up-regulates the activity of CTBP1 (indirect).
  Evidence (PMID 19277896; Homo sapiens, MDA-MB-468 cell): We propose that CtBP1 is recruited by SNAI1P at the CLDN7 gene promoter indirectly through another yet to be identified protein. Based on our observations, we propose a model for SNAI1P-mediated down regulation of human CLDN7 gene expression by chromatin remodeling

BCORL1 (BCL-6 corepressor-like protein 1) up-regulates the activity of CTBP1 by binding.
  Evidence (PMID 17379597; Homo sapiens, HEK-293T cell): BCoR-L1 also interacts with the CtBP corepressor through a CtBP-interacting motif in its amino terminus. Furthermore, BCoR-L1 is located on the E-cadherin promoter, a known CtBP-regulated promoter, and represses the E-cadherin promoter activity in a reporter assay.

ZEB2 (Zinc finger E-box-binding homeobox 2) up-regulates the activity of CTBP1 by binding.
  Evidence (PMID 12743039; Homo sapiens, HEK-293 cell): The two members of the ZEB family of zinc finger factors (ZEB-1/deltaEF1 and ZEB-2/SIP1) regulate TGFbeta/BMP signaling in opposite ways: ZEB-1/deltaEF1 synergizes with Smad-mediated transcriptional activation, while ZEB-2/SIP1 represses it. Here we report that these antagonistic effects by the ZEB proteins arise from the differential recruitment of transcriptional coactivators (p300 and P/CAF) and corepressors (CtBP) to the Smads. Thus, while ZEB-1/deltaEF1 binds to p300 and promotes the formation of a p300-Smad transcriptional complex, ZEB-2/SIP1 acts as a repressor by recruiting CtBP.

MCRIP1 (Mapk-regulated corepressor-interacting protein 1) down-regulates the activity of CTBP1 by binding.
  Evidence (PMID 25728771; Homo sapiens, HEK-293 cell): CtBP is recruited to promoter elements of target genes by interacting with the DNA-binding transcriptional repressor ZEB1. We found that MCRIP1 binds to CtBP, thereby competitively inhibiting CtBP-ZEB1 interaction. When phosphorylated by ERK, MCRIP1 dissociates from CtBP, allowing CtBP to interact with ZEB1. In this manner, the CtBP co-repressor complex is recruited to, and silences, the E-cadherin promoter by inducing chromatin modifications.

TBL1Y (F-box-like/WD repeat-containing protein TBL1Y) destabilizes CTBP1 by binding.
  Evidence (PMID 18374649; Homo sapiens): TBL1 interacts in vivo with CtBP and promote its proteasomal degradation

AKT1 (RAC-alpha serine/threonine-protein kinase) down-regulates the quantity of CTBP1 by phosphorylation.
  Evidence (PMID 20361981; Homo sapiens): Co-expression of Pc2 and Akt1 results in both phosphorylation and ubiquitylation of CtBP1, thereby targeting CtBP1 for degradation. CtBP1 phosphorylation by Akt1 appears to both decrease dimerization and induce ubiquitylation.

AMPK (complex: PRKAB2, PRKAG1, PRKAA2, PRKAA1, PRKAG3, PRKAG2, PRKAB1) down-regulates CTBP1 by phosphorylation at Ser158 (REGTRVQsVEQIREV).
  Evidence (PMID 23291169; Homo sapiens): We found that an activated amp-activated protein kinase (ampk) phosphorylates ctbp1 on ser-158 upon metabolic stresses. Moreover, ampk-mediated phosphorylation of ctbp1 (s158) attenuates the repressive function of ctbp1

HIPK2 (Homeodomain-interacting protein kinase 2) down-regulates CTBP1 by phosphorylation at Ser422 (AHPPHAPsPGQTVKP).
  Evidence (PMID 15708980; Homo sapiens, NCI-H1299 cell): Homeodomain-interacting protein kinase-2 mediates ctbp phosphorylation and degradation in uv-triggered apoptosishipk2 phosphorylates ctbp at ser-422

MAPK8 (Mitogen-activated protein kinase 8) down-regulates CTBP1 by phosphorylation at Ser422 (AHPPHAPsPGQTVKP).
  Evidence (PMID 16984892; Homo sapiens, lung cancer cell): In this study, we found that c-jun nh2-terminal kinase 1 activation triggered ctbp phosphorylation on ser-422 and subsequent degradation,

PAK1 (Serine/threonine-protein kinase PAK 1) down-regulates the activity of CTBP1 by phosphorylation at Ser158 (REGTRVQsVEQIREV).
  Evidence (PMID 12872159; Homo sapiens): Pak1 phosphorylates ctbp selectively on ser158 within a putative regulatory loop, triggering ctbp cellular redistribution and blocking ctbp ak1 superphosphorylates ctbp and inhibits ctbp dehydrogenase activitycorepressor functions.

PRKAA1 (5'-AMP-activated protein kinase catalytic subunit alpha-1) down-regulates CTBP1 by phosphorylation at Ser158 (REGTRVQsVEQIREV); acting in AMPK.
  Evidence (PMID 23291169; Homo sapiens): We found that an activated amp-activated protein kinase (ampk) phosphorylates ctbp1 on ser-158 upon metabolic stresses. Moreover, ampk-mediated phosphorylation of ctbp1 (s158) attenuates the repressive function of ctbp1